A KEGG ortholog group

Functional classification:
  KEGG Orthology (KO) > Brite Hierarchies > Protein families: genetic information processing > Ubiquitin system
  Enzymes > 2. Transferases > 2.3  Acyltransferases > 2.3.2  Aminoacyltransferases > 2.3.2.31  RBR-type E3 ubiquitin transferase
  Ubiquitin system > Ubiquitin ligases (E3) > Single Ring-finger type E3 > RBR proteins

This ortholog is E3 ubiquitin-protein ligase RNF217.
KEGG ortholog K11977
Symbol: RNF217, IBRDC1
EC: 2.3.2.31

Genes in model organisms:
  Homo sapiens (human): RNF217
  Mus musculus (house mouse): Rnf217
  Rattus norvegicus (rat): Rnf217
  Danio rerio (zebrafish): rnf217

References:
  Gorbea C et al. A protein interaction network for Ecm29 links the 26 S proteasome to molecular motors and endosomal components. J Biol Chem 285:31616-33 (2010) PMID:20682791
